A glycan

## Properties
- Mass: 527.5
- Composition: (1,6-Anhydro-GlcNAc)1 (Man)2

The glycan described above: (1,6-Anhydro-GlcNAc)1 (Man)2
KEGG glycan G08628

## Cross-references
- CCSD
- :
- 26996
